Isopentenyl diphosphate biosynthesis via DXP pathway in Cyanothece sp. (strain PCC 7425 / ATCC 29141)

Class: Isoprenoid biosynthesis

Sub-pathway: isopentenyl diphosphate from 1-deoxy-D-xylulose 5-phosphate
Step 1 of 6: 1-deoxy-D-xylulose 5-phosphate reductoisomerase, gene dxr (Cyan7425_3999), UniProt B8HVK1, EC 1.1.1.267
  1-deoxy-D-xylulose 5-phosphate + NADPH + H(+) => 2-C-methyl-D-erythritol 4-phosphate + NADP(+) [RHEA:13717]
  Cofactors: Mg(2+), Mn(2+)
  Function: Catalyzes the NADPH-dependent rearrangement and reduction of 1-deoxy-D-xylulose-5-phosphate (DXP) to 2-C-methyl-D-erythritol 4-phosphate (MEP).
  Evidence for the pathway: by sequence model
Step 3 of 6: 4-diphosphocytidyl-2-C-methyl-D-erythritol kinase, gene ispE (Cyan7425_0570), UniProt B8HU41, EC 2.7.1.148
  4-CDP-2-C-methyl-D-erythritol + ATP = 4-CDP-2-C-methyl-D-erythritol 2-phosphate + ADP + H(+) [RHEA:18437]
  Evidence for the pathway: by sequence model
Step 4 of 6: 2-C-methyl-D-erythritol 2,4-cyclodiphosphate synthase, gene ispF (Cyan7425_3983), UniProt B8HVI5, EC 4.6.1.12
  4-CDP-2-C-methyl-D-erythritol 2-phosphate = 2-C-methyl-D-erythritol 2,4-cyclic diphosphate + CMP [RHEA:23864]
  Cofactors: a divalent metal cation
  Function: Involved in the biosynthesis of isopentenyl diphosphate (IPP) and dimethylallyl diphosphate (DMAPP), two major building blocks of isoprenoid compounds. Catalyzes the conversion of 4-diphosphocytidyl-2-C-methyl-D-erythritol 2-phosphate (CDP-ME2P) to 2-C-methyl-D-erythritol 2,4-cyclodiphosphate (ME-CPP) with a corresponding release of cytidine 5-monophosphate (CMP).
  Evidence for the pathway: by sequence model
Step 5 of 6: 4-hydroxy-3-methylbut-2-en-1-yl diphosphate synthase (ferredoxin), gene ispG (Cyan7425_3649), UniProt B8HSI6, EC 1.17.7.1
  (2E)-4-hydroxy-3-methylbut-2-enyl diphosphate + 2 oxidized [2Fe-2S]-[ferredoxin] + H2O = 2-C-methyl-D-erythritol 2,4-cyclic diphosphate + 2 reduced [2Fe-2S]-[ferredoxin] + H(+) [RHEA:26119]
  Cofactors: [4Fe-4S] cluster
  Function: Converts 2C-methyl-D-erythritol 2,4-cyclodiphosphate (ME-2,4cPP) into 1-hydroxy-2-methyl-2-(E)-butenyl 4-diphosphate.
  Evidence for the pathway: by sequence model
Step 6 of 6: 4-hydroxy-3-methylbut-2-enyl diphosphate reductase, gene ispH (Cyan7425_2354), UniProt B8HWD3, EC 1.17.7.4
  isopentenyl diphosphate + 2 oxidized [2Fe-2S]-[ferredoxin] + H2O = (2E)-4-hydroxy-3-methylbut-2-enyl diphosphate + 2 reduced [2Fe-2S]-[ferredoxin] + 2 H(+) [RHEA:24488]
  dimethylallyl diphosphate + 2 oxidized [2Fe-2S]-[ferredoxin] + H2O = (2E)-4-hydroxy-3-methylbut-2-enyl diphosphate + 2 reduced [2Fe-2S]-[ferredoxin] + 2 H(+) [RHEA:24825]
  Cofactors: [4Fe-4S] cluster
  Function: Catalyzes the conversion of 1-hydroxy-2-methyl-2-(E)-butenyl 4-diphosphate (HMBPP) into a mixture of isopentenyl diphosphate (IPP) and dimethylallyl diphosphate (DMAPP). Acts in the terminal step of the DOXP/MEP pathway for isoprenoid precursor biosynthesis.
  Evidence for the pathway: by sequence model
